Organism: Homo sapiens
Assembly: Heterodimer

Components:
1. CASTOR2 (Cytosolic arginine sensor for mTORC1 subunit 2, UniProt A6NHX0), 1 copy
2. CASTOR1 (Cytosolic arginine sensor for mTORC1 subunit 1, UniProt Q8WTX7), 1 copy

Reactome: R-HSA-9640287
Evidence: physical interaction evidence used in manual assertion (ECO:0000353); intact:EBI-30879182
References: PMID 26972053, PMID 27487210

Complex: CASTOR1-CASTOR2 arginine binding complex
Complex Portal accession: CPX-2667

Interacts with GATOR2 to negatively regulate mTORC1 activity. Binding of arginine to CASTOR1, leads to the disruption of the interaction between CASTOR1 and the GATOR2 complex (CPX-6227), allowing GATOR2 to plays its role as a positive regulator of the mTORC1 pathway. CASTOR2 constitutively associates with GATOR2 and does not bind arginine.

Gene Ontology: cellular response to L-arginine (GO:1903577); negative regulation of TORC1 signaling (GO:1904262); arginine binding (GO:0034618)